Transcription factor: Elk3 (ETS transcription factor ELK3)
Species: Mus musculus
Database: TRRUST v2
Content: regulatory links found by sentence-based text mining and checked by hand

Repressed targets (3):
- Nos2 (nitric oxide synthase 2, inducible): PMID 12896968
- Pcyt1a (phosphate cytidylyltransferase 1, choline, alpha isoform): PMID 16157598, 19168148
- Serpine1 (serine (or cysteine) peptidase inhibitor, clade E, member 1): PMID 16314510
